ARL5B
Organism: Homo sapiens
Identifier: Q96KC2
Protein name: ADP-ribosylation factor-like protein 5B

Regulation collected from pathway and interaction resources:
1. FOXP3 (Forkhead box protein P3) regulates transcription of ARL5B [HTRIdb; PMID 20554955]

Intercellular roles and location: intracellular